Organism: Homo sapiens

Subunits
Transcription factor IIIA (GTF3A, UniProt Q92664). Interacts with the internal control region (ICR) of approximately 50 bases within the 5S RNA genes, is required for correct transcription of these genes by RNA polymerase III. Also binds the transcribed 5S RNA's. May initiate transcription of the 5S ribosomal RNA gene and maintain the stability of transcription of other genes.
General transcription factor 3C polypeptide 1 (GTF3C1, UniProt Q12789). Required for RNA polymerase III-mediated transcription. Component of TFIIIC that initiates transcription complex assembly on tRNA and is required for transcription of 5S rRNA and other stable nuclear and cytoplasmic RNAs. Binds to the box B promoter element.
General transcription factor 3C polypeptide 2 (GTF3C2, UniProt Q8WUA4). Required for RNA polymerase III-mediated transcription. Component of TFIIIC that initiates transcription complex assembly on tRNA and is required for transcription of 5S rRNA and other stable nuclear and cytoplasmic RNAs. May play a direct role in stabilizing interactions of TFIIIC2 with TFIIIC1.
General transcription factor 3C polypeptide 3 (GTF3C3, UniProt Q9Y5Q9). Involved in RNA polymerase III-mediated transcription. Integral, tightly associated component of the DNA-binding TFIIIC2 subcomplex that directly binds tRNA and virus-associated RNA promoters.
General transcription factor 3C polypeptide 4 (GTF3C4, UniProt Q9UKN8), EC 2.3.1.48. Essential for RNA polymerase III to make a number of small nuclear and cytoplasmic RNAs, including 5S RNA, tRNA, and adenovirus-associated (VA) RNA of both cellular and viral origin. Has histone acetyltransferase activity (HAT) with unique specificity for free and nucleosomal H3. May cooperate with GTF3C5 in facilitating the recruitment of TFIIIB and RNA polymerase through direct interactions with BRF1, POLR3C and POLR3F. May be localized close to the A box.
General transcription factor 3C polypeptide 5 (GTF3C5, UniProt Q9Y5Q8). Involved in RNA polymerase III-mediated transcription. Integral, tightly associated component of the DNA-binding TFIIIC2 subcomplex that directly binds tRNA and virus-associated RNA promoters.

Enzyme or complex: 5S-DNA-TFIIIA-TFIIIC2 subcomplex